1-deoxy-D-xylulose 5-phosphate biosynthesis in Clostridium tetani (strain Massachusetts / E88)

Class: Metabolic intermediate biosynthesis

Sub-pathway: 1-deoxy-D-xylulose 5-phosphate from D-glyceraldehyde 3-phosphate and pyruvate
Step 1 of 1: 1-deoxy-D-xylulose-5-phosphate synthase, gene dxs (CTC_01575), UniProt Q894H0, EC 2.2.1.7
  D-glyceraldehyde 3-phosphate + pyruvate + H(+) = 1-deoxy-D-xylulose 5-phosphate + CO2 [RHEA:12605]
  Cofactors: Mg(2+), thiamine diphosphate
  Evidence for the pathway: by sequence model
